Organism: Homo sapiens

Complexes listed under this subunit:
- [this subunit] [Guide2Pharma; PMID 11781320, 11461914, 16531413, 15677347]

Subunit: MLN